Neuron_OXC.ode (SBML model, repository matthiaskoenig/sbmlutils)

XPP model
This model was converted from XPP ode format to SBML using sbmlutils-0.1.5a6.
# Neuron_OXC.ode # # Huang et al., Int J Neuropsychopharmacol 2008;11:597-610 # # initial conditions init Vs=-60 Vd=-60
# Parameter values par ip0=0.75 par gLs=0.1 gLd=0.1 gCa=1 gKahp=0.8
# Parameter values: simulate OXC effect final_gNa=16.5 final_gKdr=14, par gKC=20 par init_gNa=18 final_gNa=16.5 par init_gKdr=15, final_gKdr=14 par VNa=60 VCa=80 VK=-75 VL=-60 Vsyn=0 par gc=2.1 pp=0.5 Cm=3 par alphac=2 betac=0.1 par tstim=1.0e4 n=500 par gkatp=0.0236*(4^0.24) par iatp=0.1 par natp=50 gNa=if(t<tstim)then(init_gNa)else(final_gNa) gKdr=if(t<tstim)then(init_gKdr)else(final_gKdr)
# Output cols are t, ODEs, AUXs in order, here: # t versus vd cad hs ns sd cd qd gqk gkc Vs'=(-gLs*(Vs-VL)-gNa*(Minfs(Vs)^2)*hs*(Vs-VNa)-gKdr*ns*(Vs-VK)-gkatp*natp*poatp*(Vs-VK)+(gc/pp)*(Vd-Vs)+Ip0/pp)/Cm Vd'=(-gLd*(Vd-VL)-ICad-gKahp*qd*(Vd-VK)-gKC*cd*chid*(Vd-VK)-gkatp*natp*poatp*(Vd-VK)+(gc*(Vs-Vd))/(1.0-pp))/Cm Cad'= -0.13*ICad-0.075*Cad hs'= alphahs(Vs)-(alphahs(Vs)+betahs(Vs))*hs ns'= alphans(Vs)-(alphans(Vs)+betans(Vs))*ns sd'= alphasd(Vd)-(alphasd(Vd)+betasd(Vd))*sd cd'= alphacd(Vd)-(alphacd(Vd)+betacd(Vd))*cd qd'= alphaqd-(alphaqd+betaqd)*qd
# Pyramidal cell functions ICad = gCa*sd*sd*(Vd-VCa) alphams(v) = 0.32*(-46.9-v)/(exp((-46.9-v)/4.0)-1.0) betams(v) = 0.28*(v+19.9)/(exp((v+19.9)/5.0)-1.0) Minfs(v) = alphams(v)/(alphams(v)+betams(v)) alphans(v) = 0.016*(-24.9-v)/(exp((-24.9-v)/5.0)-1.0) betans(v) = 0.25*exp(-1.0-0.025*v) alphahs(v) = 0.128*exp((-43.0-v)/18.0) betahs(v) = 4.0/(1.0+exp((-20.0-v)/5.0)) alphasd(v) = 1.6/(1.0+exp(-0.072*(v-5.0))) betasd(v) = 0.02*(v+8.9)/(exp((v+8.9)/5.0)-1.0) alphacd(v) = (1.0-heav(v+10.0))*exp((v+50.0)/11-(v+53.5)/27)/18.975+heav(v+10.0)*2.0*exp((-53.5-v)/27.0) betacd(v) = (1.0-heav(v+10.0))*(2.0*exp((-53.5-v)/27.0)-alphacd(v)) alphaqd = min(0.00002*Cad,0.01) betaqd = 0.001 chid = min(Cad/250.0,1.0)
# Level of intracellular ATP concentration poatp = 0.8/(1+(iatp/0.023)^2)
# auxiliary equationns aux Ica=ICad aux ikca = gKC*cd*chid*(Vd-VK) aux ina = gNa*(Minfs(Vs)^2)*hs*(Vs-VNa) aux ikdr=gKdr*ns*(Vs-VK) aux ikatp = gkatp*natp*poatp*(Vs-VK)
# integrator params @ maxstor=1600000,total=2.0e4,bound=10000,xlo=0,xhi=2.0e4,ylo=-90,yhi=40 @ meth=cvode,atol=0.0001,toler=0.0001,dt=0.05
done
This file has been produced by sbmlutils.
Copyright © 2017 Matthias Koenig
Redistribution and use of any part of this model, with or without modification, are permitted provided that the following conditions are met:
Redistributions of this SBML file must retain the above copyright notice, this list of conditions and the following disclaimer.
Redistributions in a different form must reproduce the above copyright notice, this list of conditions and the following disclaimer in the documentation and/or other materials provided with the distribution.


Rules and equations
- d(vs)/dt = ((-gls) * (vs - vl) - gna * minfs(vs)^2 * hs * (vs - vna) - gkdr * ns * (vs - vk) - gkatp * natp * poatp * (vs - vk) + gc / pp * (vd - vs) + ip0 / pp) / cm
- d(vd)/dt = ((-gld) * (vd - vl) - icad - gkahp * qd * (vd - vk) - gkc * cd * chid * (vd - vk) - gkatp * natp * poatp * (vd - vk) + gc * (vs - vd) / (1 - pp)) / cm
- d(cad)/dt = (-0.13) * icad - 0.075 * cad
- d(hs)/dt = alphahs(vs) - (alphahs(vs) + betahs(vs)) * hs
- d(ns)/dt = alphans(vs) - (alphans(vs) + betans(vs)) * ns
- d(sd)/dt = alphasd(vd) - (alphasd(vd) + betasd(vd)) * sd
- d(cd)/dt = alphacd(vd) - (alphacd(vd) + betacd(vd)) * cd
- d(qd)/dt = alphaqd - (alphaqd + betaqd) * qd
- gna = {init_gna if t < tstim; otherwise final_gna}
- gkdr = {init_gkdr if t < tstim; otherwise final_gkdr}
- icad = gca * sd * sd * (vd - vca)
- alphaqd = min(2e-05 * cad, 0.01)
- betaqd = 0.001
- chid = min(cad / 250, 1)
- poatp = 0.8 / (1 + (iatp / 0.023)^2)
- ica = icad
- ikca = gkc * cd * chid * (vd - vk)
- ina = gna * minfs(vs)^2 * hs * (vs - vna)
- ikdr = gkdr * ns * (vs - vk)
- ikatp = gkatp * natp * poatp * (vs - vk)
- t = time

Functions
- max(x, y) = {x if x > y; otherwise y}
- min(x, y) = {x if x < y; otherwise y}
- heav(x) = {0 if x < 0; 0.5 if x = 0; 1 if x > 0; otherwise 0}
- mod(x, y) = {x - y * ceiling(x / y) if x < 0 xor y < 0; otherwise x - y * floor(x / y)}
- alphams(v) = 0.32 * (-46.9 - v) / (exp((-46.9 - v) / 4) - 1)
- betams(v) = 0.28 * (v + 19.9) / (exp((v + 19.9) / 5) - 1)
- minfs(v) = alphams(v) / (alphams(v) + betams(v))
- alphans(v) = 0.016 * (-24.9 - v) / (exp((-24.9 - v) / 5) - 1)
- betans(v) = 0.25 * exp(-1 - 0.025 * v)
- alphahs(v) = 0.128 * exp((-43 - v) / 18)
- betahs(v) = 4 / (1 + exp((-20 - v) / 5))
- alphasd(v) = 1.6 / (1 + exp((-0.072) * (v - 5)))
- betasd(v) = 0.02 * (v + 8.9) / (exp((v + 8.9) / 5) - 1)
- alphacd(v) = (1 - heav(v + 10)) * exp((v + 50) / 11 - (v + 53.5) / 27) / 18.975 + heav(v + 10) * 2 * exp((-53.5 - v) / 27)
- betacd(v) = (1 - heav(v + 10)) * (2 * exp((-53.5 - v) / 27) - alphacd(v))

Parameters
vs (vs = -60) = -60; vd (vd = -60) = -60; ip0 (ip0 = 0.75) = 0.75; gls (gls = 0.1) = 0.1; gld (gld = 0.1) = 0.1; gca (gca = 1) = 1; gkahp (gkahp = 0.8) = 0.8; gkc (gkc = 20) = 20; init_gna (init_gna = 18) = 18; final_gna (final_gna = 16.5) = 16.5; init_gkdr (init_gkdr = 15) = 15; final_gkdr (final_gkdr = 14) = 14
vna (vna = 60) = 60; vca (vca = 80) = 80; vk (vk = -75) = -75; vl (vl = -60) = -60; vsyn (vsyn = 0) = 0; gc (gc = 2.1) = 2.1; pp (pp = 0.5) = 0.5; cm (cm = 3) = 3; alphac (alphac = 2) = 2; betac (betac = 0.1) = 0.1; tstim (tstim = 1.0e4) = 10000; n (n = 500) = 500
gkatp = 0; iatp (iatp = 0.1) = 0.1; natp (natp = 50) = 50; cad = 0; hs = 0; ns = 0; sd = 0; cd = 0; qd = 0

Initial assignments
- gkatp = 0.0236 * 4^0.24